Category: TNF
Organism: Homo sapiens
Source: ICELLNET complex, subfamily

Members (51):
APP, BTLA, C4BPA, CD160, CD27, CD40, CD40LG, CD70, EDA, EDA2R, EDAR, FAS, FASLG, GRN, LTA, LTB, LTBR, PI16, TNF, TNFRSF10A, TNFRSF10B, TNFRSF10C, TNFRSF10D, TNFRSF11A, TNFRSF11B, TNFRSF12A, TNFRSF13B, TNFRSF13C, TNFRSF14, TNFRSF17, TNFRSF18, TNFRSF1A, TNFRSF1B, TNFRSF21, TNFRSF25, TNFRSF4, TNFRSF6B, TNFRSF8, TNFRSF9, TNFSF10, TNFSF11, TNFSF12, TNFSF13, TNFSF13B, TNFSF14, TNFSF15, TNFSF18, TNFSF4, TNFSF8, TNFSF9
VWF